Organism: Burkholderia cepacia AMMD
Source: RegPrecise 3
Regulator type: Transcription factor
Size: 1 genes in 1 operons
Method: comparative genomics reconstruction; positions are relative to the first gene's start codon

Regulated operons:
Operon COG697
  Site: AACTGTACGGT-(7)-CCAGTACAGTT-(6)-AATTGTATTGG at -117 (score 16.6)
  COG697 (Bamb_4264): Permease of the drug/metabolite transporter (DMT) superfamily, COG697(RhaT)

Regulon: Bamb_4265 regulon
Regulator family: GntR/MocR
Regulator locus tag: Bamb_4265
Regulog: Bamb_4265 - Burkholderia
